tenellin biosynthetic gene cluster from Beauveria bassiana (MIBiG BGC0001049)

Organism: Beauveria bassiana (NCBI taxon 176275)
Biosynthetic class: NRPS, Type I; PKS, Iterative type I
Locus: AM409327.1, positions 1717-20893. Evidence linking the locus to the compound: Knock-out studies; Heterologous expression
Annotation: completeness complete, quality questionable.

Compounds
tenellin: C21H23NO5, 369.1576 Da; SMILES CCC(C)\C=C(/C)\C=C\C(=O)C1=C(O)C(=CN(O)C1=O)C1=CC=C(O)C=C1; database ids npatlas:NPA05743, chemspider:10207541

Genes, in cluster order
tenA (CAL69594.1; 508 aa, + strand): hypothetical protein. role: tailoring (shown by knock-out); domains p450
tenB (CAL69595.1; 539 aa, - strand): hypothetical protein. role: tailoring (shown by knock-out); domains p450
tenC (CAL69596.1; 388 aa, - strand): hypothetical protein. role: scaffold biosynthesis (shown by other in vivo study); domain order PKS_ER
tens (CAL69597.1; 4239 aa, + strand): PKS-NRPS. role: scaffold biosynthesis (shown by other in vivo study); domain order PKS_KS(Iterative-KS) - PKS_AT - PKS_DH - cMT - PKS_KR - PKS_PP - Condensation_LCL - AMP-binding - PP-binding - TD

Assembly line
Module 1 on tens (PKS modular): ketosynthase - acyltransferase - dehydratase - ketoreductase - methyltransferase. iterative
Module 2 on tens (NRPS type1): condensation (LCL) - adenylation selecting tyrosine [Structure-based inference; Heterologous expression]. inactive

References: PMID 21899331, PMID 21675761, PMID 20575135, PMID 19067514, PMID 17216664, PMID 18266306